Reaction: (2E)-geranyl diphosphate (MNXM100) + isopentenyl diphosphate (MNXM83) = diphosphate (MNXM11) + trans trans farnesyl dipho (MNXM683712)
Not balanced or not checked.
Compounds:
- (2E)-geranyl diphosphate (MNXM100; chebi:58057), C10H17O7P2, charge -3, SMILES CC(C)=CCC/C(C)=C/COP(=O)([O-])OP(=O)([O-])[O-]
- isopentenyl diphosphate (MNXM83; chebi:128769), C5H9O7P2, charge -3, SMILES C=C(C)CCOP(=O)([O-])OP(=O)([O-])[O-]
- diphosphate (MNXM11; chebi:33019), HO7P2, charge -3, SMILES [H]OP(=O)([O-])OP(=O)([O-])[O-]
- trans trans farnesyl dipho (MNXM683712; seedM:cpd30011)

The same reaction in each source database:
- ModelSEED: Isopentenyldiphosphate + Geranyldiphosphate = PPi + trans trans farnesyl dipho

Names: Geranyltranstransferase; JM_Cre_422; (2E,6E)-farnesyl diphosphate synthase
EC numbers: 2.5.1.10 ((2E,6E)-farnesyl diphosphate synthase)
Source identifiers: ModelSEED rxn34023
MetaNetX MNXR180511
